Relations of Homo sapiens TARDBP in PhosphoSitePlus, through Pathway Commons

TARDBP has its phosphorylation controlled by CSNK1A1 [PMID 18546284, 18656473, 19111550, 19125255, 19164285, 19235466 and 64 more]; CSNK1D [PMID 18546284, 18656473, 19111550, 19125255, 19164285, 19235466 and 62 more]; CSNK1E [PMID 18546284, 18656473, 19111550, 19125255, 19164285, 19235466 and 46 more]; CSNK2A1 [PMID 18546284, 18656473, 19111550, 19125255, 19164285, 19235466 and 45 more]; MAP2K1 [PMID 25814448, 28167528].